Intracellular demand in Shigella flexneri 2a str. 2457T
Subsystem of iS_1188, a genome-scale metabolic model of Shigella flexneri 2a str. 2457T. It holds 7 reactions.

Boundary reactions, cytosol, leaves the system: P-Cresol; 5'-deoxyribose; Aminoacetaldehyde; S-Adenosyl-4-methylthio-2-oxobutanoate; (2R,4S)-2-methyl-2,3,3,4-tetrahydroxytetrahydrofuran; Oxamate.

Boundary reactions, periplasm, leaves the system: 2 3 2'3' Tetrakis beta hydroxymyristoyl D glucosaminyl 1 6 beta D glucosamine 1 4' bisphosphate.